An intracellular trafficking pathway in the seminiferous epithelium regulating spermatogenesis: A biochemical and molecular perspective
An intracellular trafficking pathway in the seminiferous epithelium regulating spermatogenesis: A biochemical and molecular perspective. C. Yan Cheng, et al. Crit Rev Biochem Mol Biol. ;44(5):245-263. PMC2758293, F5

The left panel depicts the seminiferous epithelium of a normal rat testis at stage VII of the epithelial cycle. As described in the text, at the time of spermiation (see right panel), MMP-2 cleaves laminin-333 to release biologically active fragments at the time of apical ES disruption (Step i), which can either destabilize BTB (Step ii) directly by reducing the steady-state level of integral membrane proteins at the site via protein endocytosis and endosome-mediated degradation, or indirectly by perturbing the hemidesmosome function by reducing the steady-state level of β1-integrin. The disruption of the hemidesmosome (Step iii), in turn, perturbs the BTB integrity via a mechanism remains to be investigated. However, it likely involves FAK and/or cSrc. The endocytosed proteins may also be re-used to assemble ‘new ’ TJ-fibrils behind the primary spermatocyte in transit via transcytosis. Using such a mechanism, the events of spermiation and BTB restructuring that take place at the opposite ends of the seminiferous epithelium can be coordinated at stage VIII of the epithelial cycle.
